A KEGG ortholog group

[Pathways]
- Endocrine resistance (map01522)
- ABC transporters (map02010)
- Bile secretion (map04976)
- Cholesterol metabolism (map04979)

[Diseases]
- Progressive familial intrahepatic cholestasis (H00624)
- Benign recurrent intrahepatic cholestasis (H02192)

[Functional classification]
- KEGG Orthology (KO) > Brite Hierarchies > Protein families: signaling and cellular processes > Transporters
- KEGG Orthology (KO) > Brite Hierarchies > Protein families: signaling and cellular processes > Exosome
- Transporters > ABC transporters, eukaryotic type > ABCB (MDR/TAP) subfamily > ABCB11 subgroup
- Exosome > Exosomal proteins > Exosomal proteins of other body fluids (saliva and urine)

The ortholog described above: ATP-binding cassette, subfamily B (MDR/TAP), member 11
KEGG ortholog K05664
Symbol: ABCB11

[Genes in model organisms]
- Homo sapiens (human): ABCB11
- Mus musculus (house mouse): Abcb11
- Rattus norvegicus (rat): Abcb11
- Danio rerio (zebrafish): abcb11b, abcb11a

[Cross-references]
- GO: 0015126 0015432
- TC: 3.A.1.201

[References]
- Kosters A and Karpen SJ. Bile acid transporters in health and disease. Xenobiotica 38:1043-71 (2008) doi:10.1080/00498250802040584
- Green RM et al. Molecular cloning and characterization of the murine bile salt export pump. Gene 241:117-23 (2000) doi:10.1016/S0378-1119(99)00460-6
- Pauli-Magnus C et al. Sequence analysis of bile salt export pump (ABCB11) and multidrug resistance p-glycoprotein 3 (ABCB4, MDR3) in patients with intrahepatic cholestasis of pregnancy. Pharmacogenetics 14:91-102 (2004) doi:10.1097/00008571-200402000-00003
